Pathway figure: The shared and specific mechanism of four autoimmune diseases.
Paper: The shared and specific mechanism of four autoimmune diseases. Meiwei Luan, et al. Oncotarget. 2017 Dec 12;8(65):108355-108374. PMC5752449, Figure 5
Text mining of the figure suggests these Homo sapiens genes: FAS, INS, INSR, TSC2, TSC1, RHEB, BAD, GRB2, FSHB, DAO, CAD, MMP2, CDC42, EGFR, HBEGF, GAB2, BAS

Caption: A. Insulin signaling pathway, B. GnRH signaling pathway.
